EC 4.1.2.20: 2-dehydro-3-deoxyglucarate aldolase

Other names: 2-dehydro-3-deoxy-D-glucarate tartronate-semialdehyde-lyase; 2-keto-3-deoxyglucarate aldolase; alpha-keto-beta-deoxy-D-glucarate aldolase
Class: Lyases (EC 4.-.-.-) > Carbon-carbon lyases (EC 4.1.-.-) > Aldehyde-lyases (EC 4.1.2.-)
Reaction catalysed:
- 2-dehydro-3-deoxy-D-glucarate = 2-hydroxy-3-oxopropanoate + pyruvate
Rhea reactions: 2-dehydro-3-deoxy-D-glucarate = 2-hydroxy-3-oxopropanoate + pyruvate (RHEA:10268)
Cofactors recorded on its proteins: Mg(2+) (42), Co(2+) (1), Fe(2+) (1), Mn(2+) (1)
Pathways recorded on its proteins:
- Carbohydrate acid metabolism; galactarate degradation; D-glycerate from galactarate (42)

Swiss-Prot proteins (42 in 42 organisms):
- Citrobacter koseri (strain ATCC BAA-895 / CDC 4225-83 / SGSC4696): garL (A8AQ14)
- Enterobacter sp. (strain 638): garL (A4WEU6)
- Escherichia coli (strain 55989 / EAEC): garL (B7LH62)
- Escherichia coli (strain ATCC 8739 / DSM 1576 / NBRC 3972 / NCIMB 8545 / WDCM 00012 / Crooks): garL (B1IRJ2)
- Escherichia coli (strain K12 / DH10B): garL (B1XGT9)
- Escherichia coli (strain K12 / MC4100 / BW2952): garL (C4ZR38)
- Escherichia coli (strain K12): garL (P23522)
- Escherichia coli (strain SE11): garL (B6I1J9)
- Escherichia coli (strain SMS-3-5 / SECEC): garL (B1LFM7)
- Escherichia coli (strain UTI89 / UPEC): garL (Q1R6L1)
- Escherichia coli O127:H6 (strain E2348/69 / EPEC): garL (B7UJ26)
- Escherichia coli O139:H28 (strain E24377A / ETEC): garL (A7ZS18)
- Escherichia coli O157:H7: garL (Q8XAE3)
- Escherichia coli O157:H7 (strain EC4115 / EHEC): garL (B5YS14)
- Escherichia coli O17:K52:H18 (strain UMN026 / ExPEC): garL (B7NDB2)
- Escherichia coli O1:K1 / APEC: garL (A1AG35)
- Escherichia coli O45:K1 (strain S88 / ExPEC): garL (B7MB51)
- Escherichia coli O6:H1 (strain CFT073 / ATCC 700928 / UPEC): garL (Q8FDB8)
- Escherichia coli O6:K15:H31 (strain 536 / UPEC): garL (Q0TCY1)
- Escherichia coli O7:K1 (strain IAI39 / ExPEC): garL (B7NJZ1)
- Escherichia coli O8 (strain IAI1): garL (B7M032)
- Escherichia coli O9:H4 (strain HS): garL (A8A4T9)
- Escherichia fergusonii (strain ATCC 35469 / DSM 13698 / CCUG 18766 / IAM 14443 / JCM 21226 / LMG 7866 / NBRC 102419 / NCTC 12128 / CDC 0568-73): garL (B7LMV6)
- Klebsiella pneumoniae subsp. pneumoniae (strain ATCC 700721 / MGH 78578): garL (A6TEE9)
- Salmonella agona (strain SL483): garL (B5F6Q5)
- Salmonella arizonae (strain ATCC BAA-731 / CDC346-86 / RSK2980): garL (A9MPQ4)
- Salmonella choleraesuis (strain SC-B67): garL (Q57JL0)
- Salmonella dublin (strain CT_02021853): garL (B5FHY2)
- Salmonella enteritidis PT4 (strain P125109): garL (B5QZS6)
- Salmonella gallinarum (strain 287/91 / NCTC 13346): garL (B5REK4)
- Salmonella heidelberg (strain SL476): garL (B4TIX5)
- Salmonella newport (strain SL254): garL (B4T6B6)
- Salmonella paratyphi A (strain ATCC 9150 / SARB42): garL (Q5PCB8)
- Salmonella paratyphi B (strain ATCC BAA-1250 / SPB7): garL (A9N6Z0)
- Salmonella paratyphi C (strain RKS4594): garL (C0PZ22)
- Salmonella schwarzengrund (strain CVM19633): garL (B4TVY2)
- Salmonella typhi: garL (Q8XGF9)
- Salmonella typhimurium (strain LT2 / SGSC1412 / ATCC 700720): garL (Q7CPQ8)
- Shigella boydii serotype 18 (strain CDC 3083-94 / BS512): garL (B2U092)
- Shigella boydii serotype 4 (strain Sb227): garL (Q31WQ5)
- Shigella dysenteriae serotype 1 (strain Sd197): garL (Q32BJ0)
- Shigella sonnei (strain Ss046): garL (Q3YXA5)
